4-Hydroxymethylphenylhydrazine (cpd02477) in ModelSEED biochemistry

formula C7H10N2O, charge 0, mass 138.0; SMILES NNc1ccc(CO)cc1; InChIKey BBJOGQWGYPHPCA-UHFFFAOYSA-N

KEGG C03994; MetaCyc 4-HYDROXYMETHYLPHENYLHYDRAZINE

Formed in:
- Agaritine + A <=> gamma-L-Glutamyl-acceptor + 4-Hydroxymethylphenylhydrazine (rxn06423, EC 2.3.2.9)
- Agaritine + Non-Glutamylated-Glutamyl-Acceptors <=> H+ + 4-Hydroxymethylphenylhydrazine + Gamma-Glutamylated-Glutamyl-acceptors (rxn19079, EC 2.3.2.9)
- Agaritine + C16722 <=> H+ + gamma-L-Glutamyl-acceptor + 4-Hydroxymethylphenylhydrazine (rxn39408)